QRICH1: innate immunity interactions
Curated in InnateDB. Organism: Homo sapiens.

- QRICH1 interacts with EGR1 (physical association; QRICH1 dna). chromatin immunoprecipitation assay, monocyte, peripheral blood, PMID 19374776